# yitC to yitD operon

Organism: Bacillus subtilis 168
Source: SubtiWiki

Genes in order:
1. yitC (BSU_10940): unknown
2. yitD (BSU_10950): phosphosulfolactate synthase

Sigma factor: sigE, sigK
